xylose isomerase
Rhea reaction RHEA:22816

Enzyme classification: EC 5.3.1.5, xylose isomerase
Equation: alpha-D-xylose = alpha-D-xylulofuranose
Left side:
- alpha-D-xylose [α-D-xylose]: CHEBI:28518; formula C5H10O5, charge 0; SMILES O[C@@H]1[C@@H](O)[C@@H](O)OC[C@H]1O
Right side:
- alpha-D-xylulofuranose [α-D-xylulofuranose]: CHEBI:188998; formula C5H10O5, charge 0; SMILES OC[C@]1(O)OC[C@@H](O)[C@@H]1O
Reaction SMILES (left to right): O[C@@H]1[C@@H](O)[C@@H](O)OC[C@H]1O>>OC[C@]1(O)OC[C@@H](O)[C@@H]1O
Status: approved, chemically balanced.
Gene Ontology function: GO:0009045 xylose isomerase activity
Cross-references: KEGG R01432; EcoCyc XYLISOM-RXN; MetaCyc XYLISOM-RXN

Enzymes curated in Swiss-Prot (198 proteins, 194 organisms):
- Escherichia coli (strain K12): xylA, Xylose isomerase (P00944; experimental; PMID:2405386, PMID:6325179)
- Actinobacillus pleuropneumoniae serotype 3 (strain JL03): xylA, Xylose isomerase (B0BTI9; by sequence model)
- Actinobacillus pleuropneumoniae serotype 5b (strain L20): xylA, Xylose isomerase (A3N3K2; by sequence model)
- Actinobacillus pleuropneumoniae serotype 7 (strain AP76): xylA, Xylose isomerase (B3H2X9; by sequence model)
- Actinobacillus succinogenes (strain ATCC 55618 / DSM 22257 / CCUG 43843 / 130Z): xylA, Xylose isomerase (A6VLM8; by sequence model)
- Actinoplanes missouriensis (strain ATCC 14538 / DSM 43046 / CBS 188.64 / JCM 3121 / NBRC 102363 / NCIMB 12654 / NRRL B-3342 / UNCC 431): xylA, Xylose isomerase (P12851)
- Actinoplanes sp. (strain ATCC 31351 / 3876) (Ampullariella sp.): xylA, Xylose isomerase (P10654)
- Agrobacterium fabrum (strain C58 / ATCC 33970) (Agrobacterium tumefaciens (strain C58)): xylA, Xylose isomerase (Q8U7G6; by sequence model)
- Arabidopsis thaliana (Mouse-ear cress): XYLA, Xylose isomerase (Q9FKK7)
- Arthrobacter sp. (strain FB24): xylA, Xylose isomerase (A0JXN9; by sequence model)
- Arthrobacter sp. (strain NRRL B3728): xylA, Xylose isomerase (P12070)
- Bacillus cereus (strain ATCC 10987 / NRS 248): xylA, Xylose isomerase (Q739D2; by sequence model)
- Bacillus licheniformis (strain ATCC 14580 / DSM 13 / JCM 2505 / CCUG 7422 / NBRC 12200 / NCIMB 9375 / NCTC 10341 / NRRL NRS-1264 / Gibson 46): xylA, Xylose isomerase (P77832)
- Bacillus pumilus (strain SAFR-032): xylA, Xylose isomerase (A8FE33; by sequence model)
- Bacillus sp. (strain LW2): xylA, Xylose isomerase (P54272)
- Bacillus spizizenii (strain ATCC 23059 / NRRL B-14472 / W23) (Bacillus subtilis subsp. spizizenii): xylA, Xylose isomerase (E0TVS5)
- Bacillus subtilis (strain 168): xylA, Xylose isomerase (P0CI80)
- Bacillus velezensis (strain DSM 23117 / BGSC 10A6 / LMG 26770 / FZB42) (Bacillus amyloliquefaciens subsp. plantarum): xylA, Xylose isomerase (A7Z522; by sequence model)
- Bacteroides fragilis (strain ATCC 25285 / DSM 2151 / CCUG 4856 / JCM 11019 / LMG 10263 / NCTC 9343 / Onslow / VPI 2553 / EN-2): xylA, Xylose isomerase (Q5LCV9; by sequence model)
- Bacteroides fragilis (strain YCH46): xylA, Xylose isomerase (Q64U20; by sequence model)
- Bacteroides thetaiotaomicron (strain ATCC 29148 / DSM 2079 / JCM 5827 / CCUG 10774 / NCTC 10582 / VPI-5482 / E50): xylA, Xylose isomerase (Q8A9M2; by sequence model)
- Bifidobacterium adolescentis (strain ATCC 15703 / DSM 20083 / NCTC 11814 / E194a): xylA, Xylose isomerase (A1A0H0; by sequence model)
- Bifidobacterium longum (strain DJO10A): xylA, Xylose isomerase (B3DR33; by sequence model)
- Bifidobacterium longum (strain NCC 2705): xylA, Xylose isomerase (Q8G3Q1; by sequence model)
- Bradyrhizobium diazoefficiens (strain JCM 10833 / BCRC 13528 / IAM 13628 / NBRC 14792 / USDA 110): xylA, Xylose isomerase (Q89VC7; by sequence model)
- Brucella abortus (strain 2308): xylA, Xylose isomerase (Q2YMQ2; by sequence model)
- Brucella abortus (strain S19): xylA, Xylose isomerase (B2SA37; by sequence model)
- Brucella abortus biovar 1 (strain 9-941): xylA, Xylose isomerase (Q57EI4; by sequence model)
- Brucella anthropi (strain ATCC 49188 / DSM 6882 / CCUG 24695 / JCM 21032 / LMG 3331 / NBRC 15819 / NCTC 12168 / Alc 37) (Ochrobactrum anthropi): xylA, Xylose isomerase (A6X4G3; by sequence model)
- Brucella canis (strain ATCC 23365 / NCTC 10854 / RM-666): xylA, Xylose isomerase (A9M9H3; by sequence model)
- Brucella melitensis biotype 1 (strain ATCC 23456 / CCUG 17765 / NCTC 10094 / 16M): xylA, Xylose isomerase (Q8YFX5; by sequence model)
- Brucella melitensis biotype 2 (strain ATCC 23457): xylA, Xylose isomerase (C0RHQ0; by sequence model)
- Brucella ovis (strain ATCC 25840 / 63/290 / NCTC 10512): xylA, Xylose isomerase (A5VPA1; by sequence model)
- Brucella suis (strain ATCC 23445 / NCTC 10510): xylA, Xylose isomerase (B0CKM9; by sequence model)
- Brucella suis biovar 1 (strain 1330): xylA, Xylose isomerase (Q8G204; by sequence model)
- Burkholderia ambifaria (strain ATCC BAA-244 / DSM 16087 / CCUG 44356 / LMG 19182 / AMMD) (Burkholderia cepacia (strain AMMD)): xylA, Xylose isomerase (Q0B1U7; by sequence model)
- Burkholderia ambifaria (strain MC40-6): xylA, Xylose isomerase (B1Z405; by sequence model)
- Burkholderia cenocepacia (strain ATCC BAA-245 / DSM 16553 / LMG 16656 / NCTC 13227 / J2315 / CF5610) (Burkholderia cepacia (strain J2315)): xylA, Xylose isomerase (B4ENA5; by sequence model)
- Burkholderia cenocepacia (strain HI2424): xylA, Xylose isomerase (A0KE56; by sequence model)
- Burkholderia multivorans (strain ATCC 17616 / 249): xylA, Xylose isomerase (A9ARG7; by sequence model)
- Burkholderia orbicola (strain AU 1054): xylA, Xylose isomerase (Q1BG90; by sequence model)
- Burkholderia orbicola (strain MC0-3): xylA, Xylose isomerase (B1KB47; by sequence model)
- Burkholderia thailandensis (strain ATCC 700388 / DSM 13276 / CCUG 48851 / CIP 106301 / E264): xylA, Xylose isomerase (Q2SW40; by sequence model)
- Burkholderia vietnamiensis (strain G4 / LMG 22486) (Burkholderia cepacia (strain R1808)): xylA, Xylose isomerase (A4JSU5; by sequence model)
- Caldanaerobacter subterraneus subsp. yonseiensis (Thermoanaerobacter yonseiensis): xylA, Xylose isomerase (Q9KGU2; by sequence model)
- Caldicellulosiruptor bescii (strain ATCC BAA-1888 / DSM 6725 / KCTC 15123 / Z-1320) (Anaerocellum thermophilum): xylA, Xylose isomerase (B9MPG8; by sequence model)
- Cereibacter sphaeroides (strain ATCC 17023 / DSM 158 / JCM 6121 / CCUG 31486 / LMG 2827 / NBRC 12203 / NCIMB 8253 / ATH 2.4.1.) (Rhodobacter sphaeroides): xylA, Xylose isomerase (Q3IYM4; by sequence model)
- Cereibacter sphaeroides (strain ATCC 17025 / ATH 2.4.3) (Rhodobacter sphaeroides): xylA, Xylose isomerase (A4WVT8; by sequence model)
- Cereibacter sphaeroides (strain ATCC 17029 / ATH 2.4.9) (Rhodobacter sphaeroides): xylA, Xylose isomerase (A3PNM4; by sequence model)
- Cereibacter sphaeroides (strain KD131 / KCTC 12085) (Rhodobacter sphaeroides): xylA, Xylose isomerase (B9KPP8; by sequence model)
- Chelativorans sp. (strain BNC1): xylA, Xylose isomerase (Q11EH9; by sequence model)
- Clavibacter michiganensis subsp. michiganensis (strain NCPPB 382): xylA, Xylose isomerase (A5CPC1; by sequence model)
- Clavibacter sepedonicus (Clavibacter michiganensis subsp. sepedonicus): xylA, Xylose isomerase (B0RIF1; by sequence model)
- Cronobacter sakazakii (strain ATCC BAA-894) (Enterobacter sakazakii): xylA, Xylose isomerase (A7MNI5; by sequence model)
- Dinoroseobacter shibae (strain DSM 16493 / NCIMB 14021 / DFL 12): xylA, Xylose isomerase (A8LP53; by sequence model)
- Enterobacter sp. (strain 638): xylA, Xylose isomerase (A4W566; by sequence model)
- Enterococcus faecalis (strain ATCC 700802 / V583): xylA, Xylose isomerase (Q7C3R3; by sequence model)
- Escherichia coli (strain 55989 / EAEC): xylA, Xylose isomerase (B7L6Y0; by sequence model)
- Escherichia coli (strain ATCC 8739 / DSM 1576 / NBRC 3972 / NCIMB 8545 / WDCM 00012 / Crooks): xylA, Xylose isomerase (B1IZM7; by sequence model)
- Escherichia coli (strain K12 / DH10B): xylA, Xylose isomerase (B1X8I1; by sequence model)
- Escherichia coli (strain K12 / MC4100 / BW2952): xylA, Xylose isomerase (C4ZXF6; by sequence model)
- Escherichia coli (strain SE11): xylA, Xylose isomerase (B6I3D6; by sequence model)
- Escherichia coli (strain SMS-3-5 / SECEC): xylA, Xylose isomerase (B1LJC7; by sequence model)
- Escherichia coli O127:H6 (strain E2348/69 / EPEC): xylA, Xylose isomerase (B7ULC6; by sequence model)
- Escherichia coli O139:H28 (strain E24377A / ETEC): xylA, Xylose isomerase (A7ZTB2; by sequence model)
- Escherichia coli O157:H7: xylA, Xylose isomerase (Q7A9X4; by sequence model)
- Escherichia coli O157:H7 (strain EC4115 / EHEC): xylA, Xylose isomerase (B5YVL8; by sequence model)
- Escherichia coli O17:K52:H18 (strain UMN026 / ExPEC): xylA, Xylose isomerase (B7NEL7; by sequence model)
- Escherichia coli O45:K1 (strain S88 / ExPEC): xylA, Xylose isomerase (B7MES1; by sequence model)
- Escherichia coli O6:H1 (strain CFT073 / ATCC 700928 / UPEC): xylA, Xylose isomerase (Q8FCE3; by sequence model)
- Escherichia coli O6:K15:H31 (strain 536 / UPEC): xylA, Xylose isomerase (Q0TBN7; by sequence model)
- Escherichia coli O7:K1 (strain IAI39 / ExPEC): xylA, Xylose isomerase (B7NP65; by sequence model)
- Escherichia coli O8 (strain IAI1): xylA, Xylose isomerase (B7M3I8; by sequence model)
- Escherichia coli O81 (strain ED1a): xylA, Xylose isomerase (B7N1L9; by sequence model)
- Escherichia coli O9:H4 (strain HS): xylA, Xylose isomerase (A8A623; by sequence model)
- Escherichia fergusonii (strain ATCC 35469 / DSM 13698 / CCUG 18766 / IAM 14443 / JCM 21226 / LMG 7866 / NBRC 102419 / NCTC 12128 / CDC 0568-73): xylA, Xylose isomerase (B7LTH9; by sequence model)
- Fervidobacterium gondwanense: xylA, Xylose isomerase (Q6T6K9; by sequence model)
- Geobacillus kaustophilus (strain HTA426): xylA, Xylose isomerase (Q5KYS6; by sequence model)
- Geobacillus stearothermophilus (Bacillus stearothermophilus): xylA, Xylose isomerase (P54273)
- Geobacillus thermodenitrificans (strain NG80-2): xylA, Xylose isomerase (A4IP67; by sequence model)
- Gillisella ampelina (strain ATCC BAA-846 / DSM 112012 / S4) (Agrobacterium vitis): xylA, Xylose isomerase (B9JSR6; by sequence model)
- Haemophilus influenzae (strain 86-028NP): xylA, Xylose isomerase (Q4QLI2; by sequence model)
- Haemophilus influenzae (strain ATCC 51907 / DSM 11121 / KW20 / Rd): xylA, Xylose isomerase (P44398)
- Haemophilus influenzae (strain PittEE): xylA, Xylose isomerase (A5UCZ3; by sequence model)
- Haemophilus influenzae (strain PittGG): xylA, Xylose isomerase (A5UIN7; by sequence model)
- Halalkalibacterium halodurans (strain ATCC BAA-125 / DSM 18197 / FERM 7344 / JCM 9153 / C-125) (Bacillus halodurans): xylA, Xylose isomerase (Q9K993; by sequence model)
- Histophilus somni (strain 2336) (Haemophilus somnus): xylA, Xylose isomerase (B0UT19; by sequence model)
- Hordeum vulgare (Barley): XYLA, Xylose isomerase (Q40082)
- Klebsiella pneumoniae: xylA, Xylose isomerase (P29442)
- Lactiplantibacillus pentosus (Lactobacillus pentosus): xylA, Xylose isomerase (P21938)
- Lactococcus lactis subsp. cremoris (strain SK11): xylA, Xylose isomerase (Q02Y75; by sequence model)
- Lactococcus lactis subsp. lactis (strain IL1403) (Streptococcus lactis): xylA, Xylose isomerase (Q9CFG7)
- Levilactobacillus brevis (Lactobacillus brevis): xylA, Xylose isomerase (P29443; by sequence model)
- Levilactobacillus brevis (strain ATCC 367 / BCRC 12310 / CIP 105137 / JCM 1170 / LMG 11437 / NCIMB 947 / NCTC 947) (Lactobacillus brevis): xylA, Xylose isomerase (Q03TX3; by sequence model)
- Listeria welshimeri serovar 6b (strain ATCC 35897 / DSM 20650 / CCUG 15529 / CIP 8149 / NCTC 11857 / SLCC 5334 / V8): xylA, Xylose isomerase (A0AF79; by sequence model)
- Mannheimia succiniciproducens (strain KCTC 0769BP / MBEL55E): xylA, Xylose isomerase (Q65PY0; by sequence model)
- Marinomonas sp. (strain MWYL1): xylA, Xylose isomerase (A6VWH1; by sequence model)
- Mesorhizobium japonicum (strain LMG 29417 / CECT 9101 / MAFF 303099) (Mesorhizobium loti (strain MAFF 303099)): xylA, Xylose isomerase (Q98CR8; by sequence model)
- Novosphingobium aromaticivorans (strain ATCC 700278 / DSM 12444 / CCUG 56034 / CIP 105152 / NBRC 16084 / F199): xylA, Xylose isomerase (Q2GAB9; by sequence model)
- Oceanobacillus iheyensis (strain DSM 14371 / CIP 107618 / JCM 11309 / KCTC 3954 / HTE831): xylA, Xylose isomerase (Q8ELU7; by sequence model)
- Paraburkholderia phymatum (strain DSM 17167 / CIP 108236 / LMG 21445 / STM815) (Burkholderia phymatum): xylA, Xylose isomerase (B2JFE9; by sequence model)
- Paraburkholderia phytofirmans (strain DSM 17436 / LMG 22146 / PsJN) (Burkholderia phytofirmans): xylA, Xylose isomerase (B2T929; by sequence model)
- Paraburkholderia xenovorans (strain LB400): xylA, Xylose isomerase (Q13RB8; by sequence model)
- Pectobacterium atrosepticum (strain SCRI 1043 / ATCC BAA-672) (Erwinia carotovora subsp. atroseptica): xylA, Xylose isomerase (Q6DB05; by sequence model)
- Pectobacterium carotovorum subsp. carotovorum (strain PC1): xylA, Xylose isomerase (C6DIH5; by sequence model)
- Pediococcus pentosaceus (strain ATCC 25745 / CCUG 21536 / LMG 10740 / 183-1w): xylA, Xylose isomerase (Q03HN1; by sequence model)
- Phocaeicola vulgatus (strain ATCC 8482 / DSM 1447 / JCM 5826 / CCUG 4940 / NBRC 14291 / NCTC 11154) (Bacteroides vulgatus): xylA, Xylose isomerase (A6L792; by sequence model)
- Photobacterium profundum (strain SS9): xylA, Xylose isomerase (Q6LUY7; by sequence model)
- Photorhabdus laumondii subsp. laumondii (strain DSM 15139 / CIP 105565 / TT01) (Photorhabdus luminescens subsp. laumondii): xylA, Xylose isomerase (Q7N4P7; by sequence model)
- Priestia megaterium (strain DSM 319 / IMG 1521) (Bacillus megaterium): xylA, Xylose isomerase (O08325)
- Pseudarthrobacter chlorophenolicus (strain ATCC 700700 / DSM 12829 / CIP 107037 / JCM 12360 / KCTC 9906 / NCIMB 13794 / A6) (Arthrobacter chlorophenolicus): xylA, Xylose isomerase (B8HA51; by sequence model)
- Pseudoalteromonas atlantica (strain T6c / ATCC BAA-1087): xylA, Xylose isomerase (Q15PG0; by sequence model)
- Pseudomonas fluorescens (strain Pf0-1): xylA, Xylose isomerase (Q3KDW0; by sequence model)
- Pseudomonas fluorescens (strain SBW25): xylA, Xylose isomerase (C3K8E3; by sequence model)
- Pseudomonas savastanoi pv. phaseolicola (strain 1448A / Race 6) (Pseudomonas syringae pv. phaseolicola (strain 1448A / Race 6)): xylA, Xylose isomerase (Q48J73; by sequence model)
- Pseudomonas syringae pv. syringae (strain B728a): xylA, Xylose isomerase (Q4ZSF5; by sequence model)
- Pseudomonas syringae pv. tomato (strain ATCC BAA-871 / DC3000): xylA, Xylose isomerase (Q880Z4; by sequence model)
- Rhizobium etli (strain ATCC 51251 / DSM 11541 / JCM 21823 / NBRC 15573 / CFN 42): xylA, Xylose isomerase (Q2K433; by sequence model)
- Rhizobium etli (strain CIAT 652): xylA, Xylose isomerase (B3Q0R5; by sequence model)
- Rhizobium johnstonii (strain DSM 114642 / LMG 32736 / 3841) (Rhizobium leguminosarum bv. viciae): xylA, Xylose isomerase (Q1MBL8; by sequence model)
- Rhizobium leguminosarum bv. trifolii (strain WSM2304): xylA, Xylose isomerase (B5ZQV6; by sequence model)
- Rhizobium meliloti (strain 1021) (Ensifer meliloti) (Sinorhizobium meliloti): xylA, Xylose isomerase (Q92LW9; by sequence model)
- Rhizobium rhizogenes (strain K84 / ATCC BAA-868) (Agrobacterium radiobacter): xylA, Xylose isomerase (B9JAF5; by sequence model)
- Rhodopirellula baltica (strain DSM 10527 / NCIMB 13988 / SH1): xylA, Xylose isomerase (Q7UVG2; by sequence model)
- Roseobacter denitrificans (strain ATCC 33942 / OCh 114) (Erythrobacter sp. (strain OCh 114)) (Roseobacter denitrificans): xylA, Xylose isomerase (Q162B6; by sequence model)
- Ruegeria pomeroyi (strain ATCC 700808 / DSM 15171 / DSS-3) (Silicibacter pomeroyi): xylA, Xylose isomerase (Q5LV46; by sequence model)
- Ruegeria sp. (strain TM1040) (Silicibacter sp.): xylA, Xylose isomerase (Q1GKQ4; by sequence model)
- Ruminococcus flavefaciens: xylA, Xylose isomerase (Q9S306; by sequence model)
- Salmonella agona (strain SL483): xylA, Xylose isomerase (B5EX72; by sequence model)
- Salmonella choleraesuis (strain SC-B67): xylA, Xylose isomerase (Q57IG0; by sequence model)
- Salmonella dublin (strain CT_02021853): xylA, Xylose isomerase (B5FLD6; by sequence model)
- Salmonella enteritidis PT4 (strain P125109): xylA, Xylose isomerase (B5R4P8; by sequence model)
- Salmonella gallinarum (strain 287/91 / NCTC 13346): xylA, Xylose isomerase (B5RGL6; by sequence model)
- Salmonella heidelberg (strain SL476): xylA, Xylose isomerase (B4T952; by sequence model)
- Salmonella newport (strain SL254): xylA, Xylose isomerase (B4SWK9; by sequence model)
- Salmonella paratyphi A (strain ATCC 9150 / SARB42): xylA, Xylose isomerase (Q5PLM6; by sequence model)
- Salmonella paratyphi B (strain ATCC BAA-1250 / SPB7): xylA, Xylose isomerase (A9MUV0; by sequence model)
- Salmonella paratyphi C (strain RKS4594): xylA, Xylose isomerase (C0Q1C2; by sequence model)
- Salmonella schwarzengrund (strain CVM19633): xylA, Xylose isomerase (B4TZ55; by sequence model)
- Salmonella typhi: xylA, Xylose isomerase (Q7C637; by sequence model)
- Salmonella typhimurium (strain LT2 / SGSC1412 / ATCC 700720): xylA, Xylose isomerase (Q8ZL90; by sequence model)
- Serratia proteamaculans (strain 568): xylA, Xylose isomerase (A8G7W8; by sequence model)
- Shigella boydii serotype 18 (strain CDC 3083-94 / BS512): xylA, Xylose isomerase (B2U560; by sequence model)
- Shigella boydii serotype 4 (strain Sb227): xylA, Xylose isomerase (Q31V53; by sequence model)
- Shigella sonnei (strain Ss046): xylA, Xylose isomerase (Q3YVV0; by sequence model)
- Shouchella clausii (strain KSM-K16) (Alkalihalobacillus clausii): xylA, Xylose isomerase (Q5WKJ3; by sequence model)
- Sinorhizobium fredii (strain NBRC 101917 / NGR234): xylA, Xylose isomerase (C3M8Y0; by sequence model)
- Sinorhizobium medicae (strain WSM419) (Ensifer medicae): xylA, Xylose isomerase (A6UD89; by sequence model)
- Solibacter usitatus (strain Ellin6076): xylA, Xylose isomerase (Q022S9; by sequence model)
- Staphylococcus xylosus: xylA, Xylose isomerase (P27157)
- Streptomyces albus G: xylA, Xylose isomerase (P24299)
- Streptomyces avermitilis (strain ATCC 31267 / DSM 46492 / JCM 5070 / NBRC 14893 / NCIMB 12804 / NRRL 8165 / MA-4680): xylA, Xylose isomerase (Q93HF3; by sequence model)
- Streptomyces coelicolor (strain ATCC BAA-471 / A3(2) / M145): xylA, Xylose isomerase (Q9L0B8; by sequence model)
- Streptomyces corchorusii (Streptomyces chibaensis): xylA, Xylose isomerase (Q9S3Z4; by sequence model)
- Streptomyces diastaticus: xylA, Xylose isomerase (P50910)
- Streptomyces lividans: xylA, Xylose isomerase (Q9RFM4; by sequence model)
- Streptomyces murinus: xylA, Xylose isomerase (P37031)
- Streptomyces olivaceoviridis (Streptomyces corchorusii): xylA, Xylose isomerase (Q93RJ9; by sequence model)
- Streptomyces olivochromogenes: xylA, Xylose isomerase (P15587)
- Streptomyces pseudogriseolus (Streptomyces gancidicus) (Streptomyces rubiginosus): xylA, Xylose isomerase (P24300)
- Streptomyces rochei (Streptomyces parvullus): xylA, Xylose isomerase (P22857)
- Streptomyces sp. (strain NCL 82-5-1): xylA, Xylose isomerase (P19149)
- Streptomyces thermocyaneoviolaceus: xylA, Xylose isomerase (Q9L558; by sequence model)
- Streptomyces violaceoruber: xylA, Xylose isomerase (P14405)
- Streptomyces violaceusniger: xylA, Xylose isomerase (P09033)
- Tetragenococcus halophilus (Pediococcus halophilus): xylA, Xylose isomerase (O82845)
- Thermoanaerobacter pseudethanolicus (strain ATCC 33223 / 39E) (Clostridium thermohydrosulfuricum): xylA, Xylose isomerase (P22842)
- Thermoanaerobacter sp. (strain X514): xylA, Xylose isomerase (B0K1L3; by sequence model)
- Thermoanaerobacterium saccharolyticum: xylA, Xylose isomerase (P30435)
- Thermoanaerobacterium thermosaccharolyticum (strain ATCC 7956 / DSM 571 / NCIMB 9385 / NCA 3814 / NCTC 13789 / WDCM 00135 / 2032) (Clostridium thermosaccharolyticum): xylA, Xylose isomerase (P29441)
- Thermoanaerobacterium thermosulfurigenes (Clostridium thermosulfurogenes): xylA, Xylose isomerase (P19148)
- Thermotoga maritima (strain ATCC 43589 / DSM 3109 / JCM 10099 / NBRC 100826 / MSB8): xylA, Xylose isomerase (Q9X1Z5; by sequence model)
- Thermotoga neapolitana: xylA, Xylose isomerase (P45687)
- Thermotoga neapolitana (strain ATCC 49049 / DSM 4359 / NBRC 107923 / NS-E): xylA, Xylose isomerase (B9K7G3; by sequence model)
- Thermotoga petrophila (strain ATCC BAA-488 / DSM 13995 / JCM 10881 / RKU-1): xylA, Xylose isomerase (A5ILR5; by sequence model)
- Thermotoga sp. (strain RQ2): xylA, Xylose isomerase (B1LB08; by sequence model)
- Thermus caldophilus: xylA, Xylose isomerase (P56681)
- Thermus thermophilus (strain ATCC 27634 / DSM 579 / HB8): xylA, Xylose isomerase (P26997)
- Xanthomonas campestris pv. campestris (strain 8004): xylA2, Xylose isomerase 2 (Q4UNZ4; by sequence model); xylA1, Xylose isomerase 1 (Q4UTU6; by sequence model)
- Xanthomonas campestris pv. campestris (strain ATCC 33913 / DSM 3586 / NCPPB 528 / LMG 568 / P 25): xylA2, Xylose isomerase 2 (Q8P3H1); xylA1, Xylose isomerase 1 (Q8P9T9)
- Xanthomonas citri pv. citri (strain 306): xylA2, Xylose isomerase 2 (Q8PEW5); xylA1, Xylose isomerase 1 (Q8PLL9)
- Xanthomonas euvesicatoria pv. vesicatoria (strain 85-10) (Xanthomonas campestris pv. vesicatoria): xylA1, Xylose isomerase (Q3BMF2; by sequence model)
- Xanthomonas oryzae pv. oryzae (strain KACC10331 / KXO85): xylA2, Xylose isomerase 2 (Q5GUF2; by sequence model); xylA1, Xylose isomerase 1 (Q5GYQ7; by sequence model)
- Xanthomonas oryzae pv. oryzae (strain MAFF 311018): xylA1, Xylose isomerase (Q2NXR2; by sequence model)
- Yersinia enterocolitica serotype O:8 / biotype 1B (strain NCTC 13174 / 8081): xylA, Xylose isomerase (A1JT10; by sequence model)
- Yersinia pestis: xylA, Xylose isomerase (Q8Z9Z1; by sequence model)
- Yersinia pestis (strain Pestoides F): xylA, Xylose isomerase (A4TS63; by sequence model)
- Yersinia pestis bv. Antiqua (strain Angola): xylA, Xylose isomerase (A9R5Q1; by sequence model)
- Yersinia pestis bv. Antiqua (strain Antiqua): xylA, Xylose isomerase (Q1C0D3; by sequence model)
- Yersinia pestis bv. Antiqua (strain Nepal516): xylA, Xylose isomerase (Q1CDB8; by sequence model)
- Yersinia pseudotuberculosis serotype I (strain IP32953): xylA, Xylose isomerase (Q663Y3; by sequence model)
- Yersinia pseudotuberculosis serotype IB (strain PB1/+): xylA, Xylose isomerase (B2K7D2; by sequence model)
- Yersinia pseudotuberculosis serotype O:1b (strain IP 31758): xylA, Xylose isomerase (A7FP68; by sequence model)
- Yersinia pseudotuberculosis serotype O:3 (strain YPIII): xylA, Xylose isomerase (B1JH40; by sequence model)

Literature: PMID:2734296, PMID:5550812, PMID:2006134, PMID:2304904, PMID:7906142
